Therapeutic strategies of targeted drugs in Wnt/Beta-catenin signaling pathway
Wnt/β-catenin mediated signaling pathways in cancer: recent advances, and applications in cancer therapy. Xiuzhu Wu, et al. Mol Cancer. 2025;24(NA). PMC12150590, F4

Therapeutic strategies of targeted drugs in Wnt/β-catenin signaling pathway. In recent years, several components of the Wnt/β-catenin signaling pathway have been identified as promising therapeutic targets. These include: (1) PORCN inhibitors, which target PORCN, an O-acyltransferase that disrupts the receptor-binding process of Wnt by inhibiting the palmitoylation of the hairpin-2 motif; (2) Fzd inhibitors, which bind the cysteine-rich domain of Fzd receptors with an immunoglobulin Fc domain, thereby competing with the native Fzds for ligands and antagonizing Wnt signaling; (3) LRP5/6 inhibitors, which function either through Dkk1, an endogenous repressor of LRP and Fzd-related protein, or by directly antagonizing LRP5/6; (4) Axin stabilizer, which inhibit via tankyrase, a family of enzymes that promote Axin degradation via the ubiquitin–proteasome pathway; (5) CBP inhibitors, which block the interaction between CBP and β-catenin, where CBP acts as a co-activator of Wnt/β-catenin-mediated transcription; and (6) iCRTs, which directly bind to the TCF binding site on β-catenin

Automatic matches of the figure's words to Homo sapiens gene names (unchecked): LRP5, LRP6, APC, CTNNB1, PORCN
